MNXR147755: UDP-alpha-D-galactose:1,2-diacyl-sn-glycerol 3-beta-D-galactosyltransferase

Reaction: UDP + H(+) + 1,2-Diacyl-3-beta-D-galactosyl-sn-glycerol = UDP-alpha-D-galactose + 1,2-Diacyl-sn-glycerol
Mass and charge balanced.
Compounds:
- UDP (MNXM1102128; chebi:58223), C9H11N2O12P2, charge -3, SMILES O=C1C=CN([C@@H]2O[C@H](COP(=O)([O-])OP(=O)([O-])[O-])[C@@H](O)[C@H]2O)C(=O)N1
- H(+) (MNXM1; mnx:PROTON), H, charge 1, SMILES [H+]
- 1,2-Diacyl-3-beta-D-galactosyl-sn-glycerol (MNXM741360; keggC:C03692), C11H16O10*2, charge 0, SMILES [*]C(=O)OC[C@H](CO[C@@H]1O[C@H](CO)[C@H](O)[C@H](O)[C@H]1O)OC([*])=O
- UDP-alpha-D-galactose (MNXM1104754; chebi:66914), C15H22N2O17P2, charge -2, SMILES O=C1C=CN([C@@H]2O[C@H](COP(=O)([O-])OP(=O)([O-])O[C@H]3O[C@H](CO)[C@H](O)[C@H](O)[C@H]3O)[C@@H](O)[C@H]2O)C(=O)N1
- 1,2-Diacyl-sn-glycerol (MNXM738570; keggC:C00641), C5H6O5*2, charge 0, SMILES [*]C(=O)OCC(CO)OC([*])=O
EC numbers: 2.4.1.46 (monogalactosyldiacylglycerol synthase)

The same reaction in each source database:
- KEGG R02691 (UDP-alpha-D-galactose:1,2-diacyl-sn-glycerol 3-beta-D-galactosyltransferase): UDP-alpha-D-galactose + 1,2-Diacyl-sn-glycerol <=> UDP + 1,2-Diacyl-3-beta-D-galactosyl-sn-glycerol
